Organism: Escherichia coli K-12
EC: 1.8.4.-; 1.11.1.-
Copies in the complex: 2

Reactions catalysed
Glutathione + 2-(S-Glutathionyl)acetyl chloride => 2-(S-Glutathionyl)acetyl glutathione + Hydrochloric acid

Enzyme or complex: GSH-dependent disulfide bond oxidoreductase (yfcG, UniProt P77526)